RASGRP3 (Homo sapiens): relations recorded in NCI Pathway Interaction Database
Pathway Commons derived these pairs by rule from the database's reactions. Any PMIDs belong to those reactions, and may not test the pair.

RASGRP3 changes the state of HRAS [PMID 1371879, 1377053, 1379346, 1569084, 1721591, 1898771 and 132 more]; RRAS [PMID 9228027, 10777492, 10835426, 10918068, 12782630, 14988412 and 3 more].